MNXR114842: feruloyl-CoA,2-oxoglutarate:oxygen oxidoreductase (6-hydroxylating)

Reaction: 6-Hydroxyferuloyl-CoA + CO2 + succinate = 2-oxoglutarate + (E)-feruloyl-CoA + 4 H(+) + O2
Mass and charge balanced.
Compounds:
- 6-Hydroxyferuloyl-CoA (MNXM10353; keggC:C21459), C31H44N7O20P3S, charge 0, SMILES COC1=C(O)C=C(O)C(/C=C/C(=O)SCCNC(=O)CCNC(=O)[C@H](O)C(C)(C)COP(=O)(O)OP(=O)(O)OC[C@H]2O[C@@H](N3C=NC4=C3N=CN=C4N)[C@H](O)[C@@H]2OP(=O)(O)O)=C1
- CO2 (MNXM13; chebi:16526), CO2, charge 0, SMILES O=C=O
- succinate (MNXM25; chebi:30031), C4H4O4, charge -2, SMILES O=C([O-])CCC(=O)[O-]
- 2-oxoglutarate (MNXM1368744; chebi:16810), C5H4O5, charge -2, SMILES O=C([O-])CCC(=O)C(=O)[O-]
- (E)-feruloyl-CoA (MNXM1369395; chebi:87305), C31H40N7O19P3S, charge -4, SMILES COC1=CC(/C=C/C(=O)SCCNC(=O)CCNC(=O)[C@H](O)C(C)(C)COP(=O)([O-])OP(=O)([O-])OC[C@H]2O[C@@H](N3C=NC4=C3N=CN=C4N)[C@H](O)[C@@H]2OP(=O)([O-])[O-])=CC=C1O
- H(+) (MNXM1; mnx:PROTON), H, charge 1, SMILES [H+]
- O2 (MNXM735438; chebi:15379), O2, charge 0, SMILES O=O
EC numbers: 1.14.11.-; 1.14.11.61 (feruloyl-CoA 6-hydroxylase)

The same reaction in each source database:
- KEGG R11549 (feruloyl-CoA,2-oxoglutarate:oxygen oxidoreductase (6-hydroxylating)): Feruloyl-CoA + 2-Oxoglutarate + Oxygen <=> 6-Hydroxyferuloyl-CoA + Succinate + CO2
- MetaCyc RXN-12349: feruloyl-CoA + 2-oxoglutarate + dioxygen => trans-6-hydroxyferuloyl-CoA + succinate + CO2
- Rhea 57856: (E)-feruloyl-CoA + 2-oxoglutarate + O2 = (E)-6-hydroxyferuloyl-CoA + succinate + CO2
- ModelSEED rxn22795 (feruloyl-coA 6'-hydroxylase; RXN-12349.c): O2 + 2-Oxoglutarate + Feruloyl-CoA = CO2 + Succinate + 6'-hydroxyferuloyl-CoA
